Equation: 2-oxosuccinamate + H2O = oxaloacetate + NH4(+)
Left side:
- 2-oxosuccinamate: CHEBI:57735; formula C4H4NO4, charge -1; SMILES NC(=O)CC(=O)C(=O)[O-]
- H2O [water]: CHEBI:15377; formula H2O, charge 0; SMILES O
Right side:
- oxaloacetate [oxaloacetate(2−)]: CHEBI:16452; formula C4H2O5, charge -2; SMILES O=C([O-])CC(=O)C(=O)[O-]
- NH4(+) [ammonium]: CHEBI:28938; formula H4N, charge 1; SMILES [NH4+]
Reaction SMILES (left to right): NC(=O)CC(=O)C(=O)[O-].[H]O[H]>>O=C([O-])CC(=O)C(=O)[O-].[H][N+]([H])([H])[H]
Status: approved, chemically balanced.
Specific form of: a monoamide of a dicarboxylate + H2O = a dicarboxylate + NH4(+) (RHEA:11716)

Enzymes curated in Swiss-Prot (9 proteins, 8 organisms):
- Homo sapiens (Human): NIT2 (Q9NQR4; physiological direction left-to-right; experimental; PMID:22674578)
- Mus musculus (Mouse): Nit2 (Q9JHW2; physiological direction left-to-right; experimental; PMID:19596042)
- Rattus norvegicus (Rat): Nit2 (Q497B0; physiological direction left-to-right; experimental; PMID:19464248)
- Bos taurus (Bovine): NIT2 (Q2T9R6; physiological direction left-to-right; by similarity)
- Danio rerio (Zebrafish) (Brachydanio rerio): nit2 (Q4VBV9; physiological direction left-to-right; by similarity)
- Pongo abelii (Sumatran orangutan) (Pongo pygmaeus abelii): NIT2 (Q5R4L6; physiological direction left-to-right; by similarity)
- Xenopus laevis (African clawed frog): nit2b (Q6INI7; physiological direction left-to-right; by similarity); nit2a (Q6IR61; physiological direction left-to-right; by similarity)
- Xenopus tropicalis (Western clawed frog) (Silurana tropicalis): nit2 (Q28IE5; physiological direction left-to-right; by similarity)

Literature: PMID:22674578, PMID:19464248, PMID:19595734, PMID:26259930, PMID:23897470

Enzyme classification: EC 3.5.1.3, omega-amidase
Gene Ontology function: GO:0050152 omega-amidase activity
Cross-references: MetaCyc RXN-6562; KEGG R00348
Rhea entry RHEA:59412.
